UCHL1 (ubiquitin carboxyl-terminal esterase L1 (ubiquitin thiolesterase))
Signalling relations curated in SPIKE. Organism: Homo sapiens.

Member of: UCHLs (family)
Interacts with: CDKN1B (IP) [PMID 16189514]; RPS27A (Y2H) [PMID 17145710]; RANBP9 (Y2H) [PMID 17145710]; CBX1 (IP) [PMID 16169070]; UBE2I (Y2H) [PMID 17145710]; ATG5 (Y2H) [PMID 17145710]; UBC (IP) [PMID 16169070]; EIF6 (Y2H) [PMID 17145710]; NEDD8 (IP) [PMID 16169070]; TRAF6 (Y2H) [PMID 17145710]; EIF1B (Y2H) [PMID 17145710]; COPS5 (IP) [PMID 16713569]; IKBKE (Y2H) [PMID 17145710]; APP (Y2H) [PMID 17145710]; VHL (Y2H) [PMID 17145710]; MCC (Y2H) [PMID 17145710]; TNIK (Y2H) [PMID 17145710]